Organism: Triticum aestivum (Wheat)

Sub-pathway: D-glyceraldehyde 3-phosphate and glycerone phosphate from D-glucose
Step 3 of 4: ATP-dependent 6-phosphofructokinase, gene PFK, UniProt Q8H215, EC 2.7.1.11
  beta-D-fructose 6-phosphate + ATP = beta-D-fructose 1,6-bisphosphate + ADP + H(+) [RHEA:16109]
  Cofactors: Mg(2+)
  Regulation: Allosterically activated by AMP.
  Location: Cytoplasm
  Evidence for the pathway: by similarity

Sub-pathway: pyruvate from D-glyceraldehyde 3-phosphate
Step 2 of 5: Phosphoglycerate kinase, cytosolic, UniProt P12783, EC 2.7.2.3
  (2R)-3-phosphoglycerate + ATP = (2R)-3-phospho-glyceroyl phosphate + ADP [RHEA:14801]
  Cofactors: Mg(2+)
  Location: Cytoplasm

Pathway: glycolysis (carbohydrate degradation) in Triticum aestivum (Wheat).
